Reaction: H+ + NADPH + Acetophenone <-> NADP+ + Acenaphthen-1-ol (SABIO-RK)

Rattus norvegicus: 3alpha-hydroxysteroid dehydrogenase (B-specific) (EC 1.1.1.50). Source: Purification and properties of a 3 alpha-hydroxysteroid dehydrogenase of rat liver cytosol and its inhibition by anti-inflammatory drugs (PMID 6435601).
  Acetophenone + NADPH + H+ => Acenaphthen-1-ol + NADP+; tissue liver; specific enz. activity 1.333e-07 mol s^-1 g^-1, concentration(Acetophenone) 0.001 M, concentration(NADPH) 0.00018 M